FKBP15 (Homo sapiens): relations recorded in Comparative Toxicogenomics Database
This database curates links between chemicals and genes. Its gene-to-gene pairs are inferred by rule, often only because both genes are linked to the same chemical, so the cited papers may not show a direct effect.

FKBP15 has its expression controlled by INS [PMID 28628672].
FKBP15 has its state changed by OGA.
FKBP15 is affected by 3-isobutyl-1-methyl-7H-xanthine [PMID 28628672]; FR900359 [PMID 37730182]; N(alpha)-methyl-L-tryptophan [PMID 31054353]; aflatoxin B1 [PMID 27153756]; all-trans-retinoic acid [PMID 33167477]; bisphenol A [PMID 25047013, 31601247]; bisphenol F [PMID 28628672]; caffeine [PMID 35688186]; coumarin [PMID 35688186]; cyclosporin A [PMID 27989131]; dexamethasone [PMID 28628672]; doxorubicin [PMID 29803840]; enzyme inhibitor [PMID 23301498]; formaldehyde [PMID 23649840]; hexadecanoic acid [PMID 28073184]; indometacin [PMID 28628672]; ivermectin [PMID 32959892]; nickel atom [PMID 23195993]; valproic acid [PMID 29154799].